Kinetic measurements of one enzymatic reaction
Bacillus thermoproteolyticus: thermolysin (EC 3.4.24.27), npr (P00800). Source: Thermolysin: kinetic study with oligopeptides (PMID 4993757).
  - forward direction; rate law Michaelis-Menten; pH 7, 40 °C; concentration(Benzyloxycarbonyl-Gly-Ser-NH2) 0.036 M, concentration(unknown compound) 0.0004 mg/ml, kcat 1.6 s^-1, kcat/Km(Benzyloxycarbonyl-Gly-Ser-NH2) 3 M^-1 s^-1, Km(Benzyloxycarbonyl-Gly-Ser-NH2) 0.6 M

Reaction: H2O + Benzyloxycarbonyl-Gly-Ser-NH2 <-> Benzyloxycarbonyl-Gly + Serinamide (SABIO-RK)
MetaNetX Reaction: MNXR132399